Protein PA1006 conserved hypothetical protein (PA1006); also called yrkI; YhhP/TusA homolog

Organism: Pseudomonas aeruginosa PAO1
Location: Unknown
General function: cellular metal ion homeostasis, nitrate assimilation, pathogenesis, single-species biofilm formation, cellular transition metal ion homeostasis
Specific function: protein binding, protein binding, protein binding

Gene Ontology
Function: protein binding; protein binding; protein binding
Process: cellular metal ion homeostasis; nitrate assimilation; pathogenesis; single-species biofilm formation; cellular transition metal ion homeostasis